heme degradation IV (MetaCyc pathway; reactions matched in BKMS-react)

- no enzyme assigned: protoheme + hydrogen peroxide + dioxygen + H+ + oxidized electron carrier = hematinate + tripyrrole + carbon monoxide + Fe3+ + reduced two electron carrier
   note: natural substrates, generic
   ids: MetaCyc RXN-17522
Gene names in square brackets are Swiss-Prot proteins with that EC number.